Carveol Degradation (MetaCyc pathway class)

ModelSEED biochemistry holds 41 reactions in this class.

Broader classes: Terpenoid Degradation; Secondary Metabolite Degradation; Degradation/Utilization/Assimilation

Pathways whose reactions all fall in this class (2):
- (4R)-carveol and (4R)-dihydrocarveol degradation (20 reactions)
- (4S)-carveol and (4S)-dihydrocarveol degradation (21 reactions)